Data on one enzyme class from the literature (BRENDA)

Natural substrates and products:
- fumigaclavine A + dimethylallyl diphosphate -> fumigaclavine C + diphosphate; Aspergillus fumigatus, Aspergillus fumigatus Af293 [Unsoeld 2006, Steffan 2009, Li 2006]

Substrates and products:
- FgaPT1 shows relatively strict substrate specificity towards fumigaclavine A; Aspergillus fumigatus, Aspergillus fumigatus Af293 [Unsoeld 2006]
- fumigaclavine A + dimethylallyl diphosphate -> fumigaclavine C + diphosphate (the enzyme converts fumigaclavine A into fumigaclavine C by attaching a dimethylallyl moiety to C-2 of the indole nucleus in a reverse manner, that is, by connection of C-3 of the dimethylallyl moiety to an aromatic nucleus); Aspergillus fumigatus, Aspergillus fumigatus Af293 [Unsoeld 2006]
- fumigaclavine A + dimethylallyl diphosphate -> fumigaclavine C + diphosphate (the enzyme is specific for dimethylallyl diphosphate as prenyl donor, but shows a broad substrate spectrum for the aromatic substrate, overview); Aspergillus fumigatus [Steffan 2009]

Metals and ions:
- no requirement for divalent metal ions; Aspergillus fumigatus [Steffan 2009]
- no significant effects by Mg2+, Ca2+, and EDTA at 5 mM; Aspergillus fumigatus [Unsoeld 2006]

Inhibitors (-):
- Mn2+ (90% inhibition at 5 mM); Aspergillus fumigatus [Unsoeld 2006]
- Zn2+ (90% inhibition at 5 mM); Aspergillus fumigatus [Unsoeld 2006]

KM:
- 0.006 mM for fumigaclavine A (pH 7.5, 30°C); Aspergillus fumigatus [Unsoeld 2006]
- 0.013 mM for dimethylallyl diphosphate (pH 7.5, 30°C); Aspergillus fumigatus [Unsoeld 2006]

kcat:
- 0.8 s-1 for dimethylallyl diphosphate (pH 7.5, 30°C); Aspergillus fumigatus [Unsoeld 2006]
- 0.8 s-1 for fumigaclavine A (pH 7.5, 30°C); Aspergillus fumigatus [Unsoeld 2006]

Function:
- evolution (FgaPT1 shows very low sequence similarity to the recently identified prenyltransferase LtxC from cyanobacteria, which also catalyzes the reverse prenylation of an indole nucleus); Aspergillus fumigatus [Unsoeld 2006]
- evolution (the enzyme belongs to the group of aromatic prenyltransferases); Aspergillus fumigatus [Steffan 2009]
- metabolism (FgaPT1 catalyzes the last step of fumigaclavine C biosynthesis, i.e. the prenylation of fumigaclavine A at C-2 position of the indole nucleus, which is included in the biosynthesis of ergot alkaloids); Aspergillus fumigatus [Li 2006]

Localisation:
- soluble; Aspergillus fumigatus [Unsoeld 2006, Steffan 2009]

Subunits:
- dimer (2 x 53000, recombinant His6-tagged FgaPT1, SDS-PAGE); Aspergillus fumigatus [Unsoeld 2006]

Molecular weight:
- 110000 Da (recombinant His6-tagged FgaPT1, gel filtration); Aspergillus fumigatus [Unsoeld 2006]

pH optimum:
- 7.5 (assay at); Aspergillus fumigatus [Unsoeld 2006]

Temperature optimum:
- 30 °C (assay at); Aspergillus fumigatus [Unsoeld 2006]

Cloning:
- gene fgaaPT1, DNA and amino acid sequence determination and analysis, phylogenetic analysis, expression in Escherichia coli or Saccharomyces cerevisiae; Aspergillus fumigatus [Steffan 2009]
- gene fgaPT1, DNA and amino acid sequence determination and analysis, genetic organization, phylogenetic analysis; Aspergillus fumigatus [Li 2006]
- gene fgaPT1, DNA and amino acid sequence determination and analysis, overexpression of the His6-tagged enzyme in Escherichia coli strain BL21(DE3)pLysS; Aspergillus fumigatus [Unsoeld 2006]

Purification:
- recombinant His6-tagged FgaPT1 from Escherichia coli strain BL21(DE3)pLysS to near homogeneity; Aspergillus fumigatus [Unsoeld 2006]

Enzyme: EC 2.5.1.100: fumigaclavine A dimethylallyltransferase.
MetaCyc pathways: fumigaclavine biosynthesis
Protein:
- gene fgaPT1; Aspergillus fumigatus, Aspergillus fumigatus Af293 [Unsoeld 2006, Steffan 2009]
- gene fgaPT1, in the gene cluster of fumigaclabvine C biosynthesis; Aspergillus fumigatus, Aspergillus fumigatus Af293 [Li 2006]
Names used:
- FgaPT1; Aspergillus fumigatus [Unsoeld 2006, Steffan 2009, Li 2006]
- fumigaclavine C synthase; Aspergillus fumigatus [Unsoeld 2006]

References:
[Unsoeld 2006] Unsoeld, I.A.; Li, S.M. Reverse prenyltransferase in the biosynthesis of fumigaclavine C in Aspergillus fumigatus: gene expression, purification, and characterization of fumigaclavine C synthase FGAPT1 (2006), ChemBioChem, 7, 158-164.
[Steffan 2009] Steffan, N.; Grundmann, A.; Yin, W.B.; Kremer, A.; Li, S.M. Indole prenyltransferases from fungi: a new enzyme group with high potential for the production of prenylated indole derivatives (2009), Curr. Med. Chem., 16, 218-231.
[Li 2006] Li, S.M.; Unsoeld, I.A. Post-genome research on the biosynthesis of ergot alkaloids (2006), Planta Med., 72, 1117-1120.